alpha-D-Fructofuranose
KEGG compound C22502
Also called: alpha-D-Fructose

Properties:
Formula: C6H12O6
Exact mass: 180.0634
Mol weight: 180.16

Reactions:
alpha-D-Glucose <=> alpha-D-Fructofuranose (R00307, EC 5.3.1.5)

Cross-references:
CAS: 10489-79-9
PubChem: 497619861
PDB-CCD: Z9N[PDBj]
